OLEO1, oleosin 1 (Arabidopsis thaliana)

Lipid-related gene in the LIPID MAPS Proteome Database (LMP010698). Gene ID 828617. UniProt P29525.

Synonyms: F24A6.9; OLE1; OLEO1; oleosin 1; OLEOSIN 1
Alternate names: oleosin 1
Summary: Encodes oleosin1, a protein found in oil bodies, involved in seed lipid accumulation. Suppression of OLEO1 (and OLEO2) resulted in an aberrant phenotype of embryo cells that contain unusually large oilbodies that are not normally observed in seeds. Changes in the size of oilbodies caused disruption of storage organelles, altering accumulation of lipids and proteins and causing delay in germination. Functions in freezing tolerance of seeds.
Function: May have a structural role to stabilize the lipid body during desiccation of the seed by preventing coalescence of the oil. Probably interacts with both lipid and phospholipid moieties of lipid bodies. May also provide recognition signals for specific lipase anchorage in lipolysis during seedling growth.
Ptm: Ubiquitinated. {ECO:0000269 PubMed:19292762}.
Similarity: Belongs to the oleosin family. {ECO:0000305}.
Subcellular Location: Lipid droplet. Membrane; Multi-pass membrane protein. Note=Surface of oil bodies. Oleosins exist at a monolayer lipid/water interface.
GO process: lipid storage (IMP); response to freezing (IMP); seed germination (IGI); seed oilbody biogenesis (IMP)
GO component: integral component of membrane (IEA); monolayer-surrounded lipid storage body (IEA)
Domains: Oleosin